# Metipranolol Action Pathway (SMP0000667, PW000644)

Organism: Homo sapiens
Category: Metabolite Pathway / Drug Action

## Summary
Metipranolol (also known as Betanol or Disorat) is an beta blocker (non-selective) that can used as an antihypertensive, antiarrhythmic and antiglaucoma agent. Metipranolol binds to beta1-adrenergic and beta2-adrenergic receptors in heart and vascular smooth muscle. Metipranolol demonstrates low intrinsic sympathomimetic activity, and weak local anesthetic (membrane-stabilizing) and myocardial depressant activity. Metipranolol can also reduce the producion of aqueous humor.

## Proteins
Sodium/potassium-transporting ATPase subunit alpha-3 (ATP1A3, P13637); Ryanodine receptor 2 (RYR2, Q92736); ATP-binding cassette sub-family C member 8 (ABCC8, Q09428); Sodium channel protein type 5 subunit alpha (SCN5A, Q14524); ATPase, (Na+)/K+ transporting, beta 4 polypeptide (B7ZKV8); Sodium/potassium-transporting ATPase subunit gamma (FXYD2, P54710); Beta-1-syntrophin (SNTB1, Q13884); Troponin; ATP-binding cassette sub-family C member 9 (ABCC9, O60706); Sodium/potassium-transporting ATPase subunit beta-3 (ATP1B3, P54709); Potassium voltage-gated channel subfamily A member 5 (KCNA5, P22460); Disks large homolog 1 (DLG1, Q12959); Sarcoplasmic/endoplasmic reticulum calcium ATPase 2 (ATP2A2, P16615); Sodium/calcium exchanger 1 (SLC8A1, P32418); Inward rectifier potassium channel 2 (KCNJ2, P63252); Muscarinic acetylcholine receptor M2 (CHRM2, P08172); cAMP-dependent protein kinase catalytic subunit alpha (PRKACA, P17612); Sodium/potassium-transporting ATPase subunit beta-1 (ATP1B1, P05026); Sodium/potassium-transporting ATPase subunit beta-2 (ATP1B2, P14415); Voltage-dependent L-type calcium channel subunit alpha-1C (CACNA1C, Q13936); Potassium voltage-gated channel subfamily H member 2 (KCNH2, Q12809); Beta-2-syntrophin (SNTB2, Q13425); Alpha-1-syntrophin (SNTA1, Q13424); Potassium voltage-gated channel subfamily KQT member 1 (KCNQ1, P51787); Sodium/potassium-transporting ATPase subunit alpha-4 (ATP1A4, Q13733); Cardiac phospholamban (PLN, P26678); Potassium/sodium hyperpolarization-activated cyclic nucleotide-gated channel 4 (HCN4, Q9Y3Q4); Sodium/potassium-transporting ATPase subunit alpha-1 (ATP1A1, P05023); Voltage-dependent calcium channel subunit alpha-2/delta-2 (CACNA2D2, Q9NY47); Voltage-dependent T-type calcium channel subunit alpha-1G (CACNA1G, O43497); ATP-sensitive inward rectifier potassium channel 11 (KCNJ11, Q14654); Voltage-dependent T-type calcium channel subunit alpha-1H (CACNA1H, O95180); Voltage-dependent L-type calcium channel subunit beta-1 (CACNB1, Q02641); Beta-1 adrenergic receptor (ADRB1, P08588); cAMP-dependent protein kinase type I-alpha regulatory subunit (PRKAR1A, P10644); Potassium voltage-gated channel subfamily E member 1 (KCNE1, P15382); Kv channel-interacting protein 2 (KCNIP2, Q9NS61); Potassium voltage-gated channel subfamily E member 2 (KCNE2, Q9Y6J6); G protein-activated inward rectifier potassium channel 1 (KCNJ3, P48549); G protein-activated inward rectifier potassium channel 4 (KCNJ5, P48544); Inward rectifier potassium channel 4 (KCNJ4, P48050); Potassium voltage-gated channel subfamily D member 3 (KCND3, Q9UK17); Potassium channel subfamily K member 1 (KCNK1, O00180); Sodium/potassium-transporting ATPase subunit alpha-2 (ATP1A2, P50993); ATP-sensitive inward rectifier potassium channel 8 (KCNJ8, Q15842); Putative Dol-P-Glc:Glc(2)Man(9)GlcNAc(2)-PP-Dol alpha-1,2-glucosyltransferase (ALG10B, Q5I7T1); Tropomyosin beta chain (TPM2, P07951); Tropomyosin alpha-1 chain (TPM1, P09493)

## Metabolites
Adenosine diphosphate; Adenosine triphosphate; Calcium; Metipranolol; Phosphate; Potassium; Sodium; Water

## Steps
1. Transport: 3 Sodium [Extracellular Space] + Calcium [Cytosol] => Calcium [Extracellular Space] + 3 Sodium [Cytosol]; transporter: Sodium/calcium exchanger 1 (SLC8A1)
2. Transport: Potassium [Cytosol] => Potassium [Extracellular Space]; transporter: Potassium channel subfamily K member 1 (KCNK1), ATP-sensitive inward rectifier potassium channel (IKATP) (KCNJ8, ABCC8, KCNJ11, ABCC9), Voltage-gated rapid delayed rectifying potassium channel (IKr) (KCNE2, KCNH2, ALG10B), Inward rectifier potassium channel (IK1) (KCNJ2, KCNJ4), Voltage-gated slow delayed rectifying potassium channel (IK5) (KCNQ1, KCNE1), Voltage-gated ultra rapid delayed rectifying potassium channel (DLG1, KCNA5), Voltage-gated rapidly activating transient outward delayed rectifying potassium channel (IKto) (KCNIP2, KCND3), Acetylcholine-activated potassium channel (IKACh) (KCNJ5, KCNJ3)
3. Transport: Sodium [Extracellular Space] + Potassium [Cytosol] => Sodium [Cytosol] + Potassium [Extracellular Space]; transporter: Potassium/sodium hyperpolarization-activated cyclic nucleotide-gated channel 4 (HCN4)
4. Transport: 3 Sodium [Cytosol] + 2 Potassium [Extracellular Space] => 3 Sodium [Extracellular Space] + 2 Potassium [Cytosol]; transporter: Sodium/potassium ATPase (ATP1B2, ATP1A1, ATP1B1, FXYD2, ATP1A4, ATP1A2, ATP1B3, ATP1A3)
5. Transport: Sodium [Extracellular Space] => Sodium [Cytosol]; transporter: Voltage-gated sodium channel (INa) (SCN5A, SNTB1, SNTB2, SNTA1)
6. Transport: Calcium [Extracellular Space] => Calcium [Cytosol]; transporter: Voltage-gated T-type calcium channel (ICaT) (CACNA1G, CACNA1H), Voltage-depenent L-type calcium channel (CACNA2D2, CACNB1, CACNA1C)
7. Transport: Calcium [Cytosol] => Calcium [sarcoplasmic reticulum]; transporter: Ryanodine receptor 2 (RYR2)
8. Adenosine triphosphate [Cardiomyocyte, Cytosol] + Water [Cardiomyocyte, Cytosol] + Calcium [Cardiomyocyte, Cytosol] => Adenosine diphosphate [Cardiomyocyte, Cytosol] + Phosphate [Cardiomyocyte, Cytosol] + Calcium [Cardiomyocyte, sarcoplasmic reticulum]; catalysed by Sarcoplasmic/endoplasmic reticulum calcium ATPase 2 (ATP2A2) in sarcoplasmic reticulum; EC 3.6.3.8
9. Troponin + Calcium => Calcium_Troponin; in Cytoplasm

## Regulation
Activation (+): cAMP-dependent protein kinase catalytic subunit alpha (PRKACA) [Cytosol]; cAMP-dependent protein kinase type I-alpha regulatory subunit (PRKAR1A) [Cytosol]; G-protein signalling cascade; Beta-1 adrenergic receptor (ADRB1) [Cell Membrane]
Activation (+): cAMP-dependent protein kinase catalytic subunit alpha (PRKACA) [Cytosol]; cAMP-dependent protein kinase catalytic subunit alpha activates Voltage-depenent L-type calcium channel; Voltage-depenent L-type calcium channel (CACNA2D2, CACNA1C, CACNB1) [Cell Membrane]
Activation (+): cAMP-dependent protein kinase catalytic subunit alpha (PRKACA) [Cytosol]; cAMP-dependent protein kinase catalytic subunit alpha activates Ryanodine receptor 2; Ryanodine receptor 2 (RYR2) [sarcoplasmic reticulum]
Activation (+): Calcium [Cytosol]; Calcium activates Ryanodine receptor 2; Ryanodine receptor 2 (RYR2) [sarcoplasmic reticulum]
Activation (+): G-protein signalling cascade; Muscarinic acetylcholine receptor M2 (CHRM2) [Cell Membrane]; Acetylcholine-activated potassium channel (IKACh) (KCNJ5, KCNJ3)
Inhibition (-): Cardiac phospholamban inhibits Sarcoplasmic/endoplasmic reticulum calcium ATPase 2; Sarcoplasmic/endoplasmic reticulum calcium ATPase 2 (ATP2A2); Cardiac phospholamban (PLN) [sarcoplasmic reticulum]
[Calcium:Troponin] activates (+) Tropomyosin (TPM1, TPM2)
Inhibition (-): Metipranolol; Metipranolol Inhibition of Beta-1 adrenergic receptor; Beta-1 adrenergic receptor (ADRB1)

## Linked pathways
Muscle Contraction via Tropomyosin; G-protein signalling cascade; Cardiac phospholamban inhibits Sarcoplasmic/endoplasmic reticulum calcium ATPase 2; cAMP-dependent protein kinase catalytic subunit alpha activates Voltage-depenent L-type calcium channel; cAMP-dependent protein kinase catalytic subunit alpha activates Ryanodine receptor 2; Calcium activates Ryanodine receptor 2; Metipranolol Inhibition of Beta-1 adrenergic receptor

## References
PMID 23549516, PMID 16799065, PMID 2825170, PMID 10477438, PMID 15164054, PMID 2430951, PMID 7536695, PMID 14702039, PMID 12953268, PMID 12539047, PMID 15174025